acidobactamide A, acidobactamide B, acidobactamide C biosynthetic gene cluster from Acanthopleuribacter pedis KCTC 12899 (MIBiG BGC0002815)

Organism: Acanthopleuribacter pedis KCTC 12899 (NCBI taxon 442870)
Biosynthetic class: NRPS, Type I; PKS, Modular type I
Locus: JAFREP010000006.1, positions 317397-381081. Evidence linking the locus to the compound: Correlation of genomic and metabolomic data
Annotation: completeness unknown, quality questionable.

Compounds
- acidobactamide A: SMILES CC[C@H](C)[C@@H]1NC(=O)[C@@H](CC(O)=O)NC(=O)CNC(=O)[C@H](C)[C@H](O)[C@@H](NC(=O)[C@H](CCC(N)=O)NC(=O)[C@H](NC(=O)CC(N)C[C@H](O)[C@@H](NC(=O)[C@@H](O)CC2=CC=CC=C2)[C@H](O)C2=CC=C(OC)C=C2)[C@@H](C)O)[C@@H](C)OC(=O)[C@@H]([C@@H](C)CC)N(C)C(=O)[C@@H](CC(N)=O)NC1=O; structure evidence: NMR
- acidobactamide B: SMILES CC[C@H](C)[C@@H]1NC(=O)[C@H](NC(=O)CNC(=O)[C@H](C)[C@H](O)[C@@H](NC(=O)[C@H](CCC(N)=O)NC(=O)[C@H](NC(=O)CC(N)C[C@H](O)[C@@H](NC(=O)[C@@H](O)CC2=CC=CC=C2)[C@H](O)C2=CC=C(OC)C=C2)[C@@H](C)O)[C@@H](C)OC(=O)[C@@H]([C@@H](C)CC)N(C)C(=O)[C@@H](CC(N)=O)NC1=O)C(C)C(O)=O; structure evidence: NMR
- acidobactamide C: SMILES CC[C@H](C)[C@H]1N(C)C(=O)[C@@H](CC(N)=O)NC(=O)[C@@H](NC(=O)[C@@H](CC(O)=O)NC(=O)CNC(=O)[C@H](C)[C@H](O)[C@@H](NC(=O)[C@H](CCC(N)=O)NC(=O)[C@H](NC(=O)CC(N)C[C@H](O)[C@@H](NC(=O)[C@@H](O)CC2=CC=CC=C2)[C@H](O)C2=CC=C(OC)C=C2)[C@@H](C)O)[C@@H](C)OC1=O)C(C)C; structure evidence: NMR

Genes, in cluster order
- J3U88_09265 (MBO1318647.1; 340 aa, - strand): hypothetical protein
- J3U88_09270 (MBO1318648.1; 773 aa, - strand): PhpK family radical SAM P-methyltransferase. predicted role: biosynthetic, additional; domains PF04055
- J3U88_09275 (MBO1318649.1; 529 aa, + strand): MBL fold metallo-hydrolase
- J3U88_09280 (MBO1318650.1; 1126 aa, - strand): amino acid adenylation domain-containing protein. predicted role: biosynthetic; domain order nMT - AMP-binding - PCP - Thioesterase
- J3U88_09285 (MBO1318651.1; 741 aa, - strand): radical SAM protein. predicted role: biosynthetic, additional; domains PF04055, Condensation
- J3U88_09290 (MBO1318652.1; 3016 aa, - strand): amino acid adenylation domain-containing protein. predicted role: biosynthetic; domain order Condensation_LCL - AMP-binding - PCP - Epimerization - TIGR01720 - Condensation_DCL - AMP-binding - PCP - Condensation_LCL
- J3U88_09295 (MBO1318653.1; 1073 aa, - strand): AMP-binding protein. predicted role: biosynthetic; domain order Condensation_LCL - AMP-binding - PCP
- J3U88_09300 (MBO1318654.1; 1138 aa, - strand): amino acid adenylation domain-containing protein. predicted role: biosynthetic; domain order Condensation_LCL - AMP-binding - PCP
- J3U88_09305 (MBO1318655.1; 4568 aa, - strand): amino acid adenylation domain-containing protein. predicted role: biosynthetic; domain order NRPS-COM_Nterm - Condensation_DCL - PCP - Condensation_LCL - AMP-binding - PCP - Condensation_LCL - AMP-binding - PP-binding - PKS_KS(Hybrid-KS) - PKS_AT - cMT - PKS_KR - PCP
- J3U88_09310 (MBO1318656.1; 3034 aa, - strand): amino acid adenylation domain-containing protein. predicted role: biosynthetic; domain order PKS_KS(Hybrid-KS) - PKS_AT - PP-binding - Aminotran_3 - Condensation_LCL - AMP-binding - PCP - Epimerization
- J3U88_09315 (MBO1318657.1; 1519 aa, - strand): SDR family NAD(P)-dependent oxidoreductase. predicted role: biosynthetic; domain order PKS_KS(Hybrid-KS) - PKS_AT - PKS_KR - PCP
- J3U88_09320 (MBO1318658.1; 2770 aa, - strand): amino acid adenylation domain-containing protein. predicted role: biosynthetic; domain order CAL_domain - PKS_KR - PCP - Condensation_LCL - AMP-binding - PCP
- J3U88_09325 (MBO1318659.1; 209 aa, - strand): hypothetical protein

References: doi:10.5281/zenodo.8013901, doi:10.3929/ethz-b-000601688